Organism: Lactobacillus brevis ATCC 367
Source: RegPrecise 3
Regulator type: Transcription factor
Regulation mode: repressor
Size: 15 genes in 8 operons
Method: comparative genomics reconstruction; positions are relative to the first gene's start codon

Regulated operons:
- uvrC. Site: CCAAACAAACATTCGG at -64 (score 4.4). Genes: uvrC (LVIS_1383): Nuclease subunit of the excinuclease complex.
- dnaE. Site: ACGAACATTTGTTCAT at -86 (score 4.7). Genes: dnaE (LVIS_0763): DNA polymerase III alpha subunit (EC 2.7.7.7).
- uvrB-uvrA. Site: GCGAAAGTATGTTCGG at -101 (score 4.9). Genes: uvrB (LVIS_0648): Excinuclease ABC, subunit B; uvrA (LVIS_0649): Excinuclease ABC, subunit A.
- addB-addA. Site: TTGAACGTGTGTTCGT at -202 (score 4.4). Genes: addB (LVIS_2268): ATP-dependent nuclease, subunit B; addA (LVIS_2267): ATP-dependent nuclease, subunit A.
- parE-parC. Site: TTGAACATACGTTCGG at -70 (score 4.7). Genes: parE (LVIS_0804): Topoisomerase IV subunit B (EC 5.99.1.-); parC (LVIS_0805): Topoisomerase IV subunit A (EC 5.99.1.-).
- xerC. Sites: TAAAACAAATATTTTA at -112 (score 4.1); CAGAACATACGTTTGG at -27 (score 4.7). Genes: xerC (LVIS_0812): Site-specific DNA-tyrosine recombinase, XerC.
- srmB-lp_0307-lp_0306. Site: TCGAACACGCGTTCAA at -70 (score 4.1). Genes: srmB (LVIS_1870): DinG family ATP-dependent helicase; lp_0307 (LVIS_1871): Conserved hypothetical protein; lp_0306 (LVIS_1872): Conserved hypothetical protein.
- dinP-nrnA-rheB. Site: GCAAACGCCCGTTCGG at -49 (score 4.2). Genes: dinP (LVIS_1226): DNA polymerase IV (EC 2.7.7.7); nrnA (LVIS_1225): 3'-to-5' oligoribonuclease A; rheB (LVIS_1224): Putative ATP-dependent DNA/RNA helicase.

Regulon: LexA regulon
Biological process: SOS response
Effector: DNA damage
Regulator family: LexA
Regulog: LexA - Lactobacillaceae
